virulence

Organism: Plasmodium falciparum 3D7
Source: Malaria Parasite Metabolic Pathways (MPMP)

Proteins in the map:
- PF3D7_1001100: acyl-CoA binding protein, isoform 1, ACBP1
- PF3D7_1431800: apyrase
- PF3D7_0931300: conserved plasmodium protein, unknown function
- PF3D7_1140000: carbonic anhydrase
- PF3D7_0113800: DBL containing protein, unknown function
- PF3D7_1223300: DNA gyrase subunit A
- PF3D7_1035700: duffy binding-like merozoite surface protein
- PF3D7_1036300: merozoite surface protein
- PF3D7_1016900: early transcribed membrane protein 10.3, UIS4
- PF3D7_1478600: EMP1-trafficking protein
- PF3D7_0730900: EMP1-trafficking protein
- PF3D7_1301600: erythrocyte binding antigen-140
- PF3D7_0731500
- PF3D7_0102500: erythrocyte binding antigen-181
- PF3D7_0200300: erythrocyte membrane protein 1 (PfEMP1), exon 2
- PF3D7_0223300: erythrocyte membrane protein 1 (PfEMP1), exon 2
- PF3D7_0600600: erythrocyte membrane protein 1 (PfEMP1), exon 2
- PF3D7_0732800
- PF3D7_0100100
- PF3D7_0100300
- PF3D7_0115700: erythrocyte membrane protein 1, PfEMP1
- PF3D7_0200100
- PF3D7_0223500: erythrocyte membrane protein 1, PfEMP1
- PF3D7_0300100: erythrocyte membrane protein 1, PfEMP1
- PF3D7_0324900: erythrocyte membrane protein 1, PfEMP1
- PF3D7_0400100
- PF3D7_0400400: erythrocyte membrane protein 1, PfEMP1
- PF3D7_0412400
- PF3D7_0412700: erythrocyte membrane protein 1, PfEMP1
- PF3D7_0412900
- PF3D7_0413100: erythrocyte membrane protein 1, PfEMP1
- PF3D7_0420700: erythrocyte membrane protein 1, PfEMP1
- PF3D7_0420900
- PF3D7_0421100: erythrocyte membrane protein 1, PfEMP1
- PF3D7_0421300: erythrocyte membrane protein 1, PfEMP1
- PF3D7_0425800
- PF3D7_0426000
- PF3D7_0500100: erythrocyte membrane protein 1, PfEMP1
- PF3D7_0600200
- PF3D7_0600400
- PF3D7_0617400: erythrocyte membrane protein 1, PfEMP1
- PF3D7_0632500: erythrocyte membrane protein 1, PfEMP1
- PF3D7_0632800
- PF3D7_0700100
- PF3D7_0711700: erythrocyte membrane protein 1, PfEMP1
- PF3D7_0712000: erythrocyte membrane protein 1, PfEMP1
- PF3D7_0712300: erythrocyte membrane protein 1, PfEMP1
- PF3D7_0712400
- PF3D7_0712600
- PF3D7_0712800: erythrocyte membrane protein 1, PfEMP1
- PF3D7_0712900: erythrocyte membrane protein 1, PfEMP1
- PF3D7_0733000: erythrocyte membrane protein 1, PfEMP1
- PF3D7_0800100: erythrocyte membrane protein 1, PfEMP1
- PF3D7_0800200: erythrocyte membrane protein 1, PfEMP1
- PF3D7_0800300: erythrocyte membrane protein 1, PfEMP1
- PF3D7_0808600: erythrocyte membrane protein 1, PfEMP1
- PF3D7_0808700: erythrocyte membrane protein 1, PfEMP1
- PF3D7_0809100
- PF3D7_0833500: erythrocyte membrane protein 1, PfEMP1
- PF3D7_0900100: erythrocyte membrane protein 1, PfEMP1
- PF3D7_0937600: erythrocyte membrane protein 1, PfEMP1
- PF3D7_0937800
- PF3D7_1000100: erythrocyte membrane protein 1, PfEMP1
- PF3D7_1041300: erythrocyte membrane protein 1, PfEMP1
- PF3D7_1100100: erythrocyte membrane protein 1, PfEMP1
- PF3D7_1100200: erythrocyte membrane protein 1, PfEMP1
- PF3D7_1150400: erythrocyte membrane protein 1, PfEMP1
- PF3D7_1200100: erythrocyte membrane protein 1, PfEMP1
- PF3D7_1200400: erythrocyte membrane protein 1, PfEMP1
- PF3D7_1200600: erythrocyte membrane protein 1, PfEMP1
- PF3D7_1219300: erythrocyte membrane protein 1, PfEMP1
- PF3D7_1240300: erythrocyte membrane protein 1, PfEMP1
- PF3D7_1240400: erythrocyte membrane protein 1, PfEMP1
- PF3D7_1240600
- PF3D7_1240900: erythrocyte membrane protein 1, PfEMP1
- PF3D7_1255200: erythrocyte membrane protein 1, PfEMP1
- PF3D7_1300100
- PF3D7_1300300: erythrocyte membrane protein 1, PfEMP1
- PF3D7_1373500: erythrocyte membrane protein 1, PfEMP1
- PF3D7_1300800
- PF3D7_0101200
- PF3D7_0222200
- PF3D7_0324200: Plasmodium exported protein (hyp4), unknown function exported protein family 3
- PF3D7_0601100: exported protein family 3 Plasmodium exported protein (hyp4), unknown function
- PF3D7_0631500: Plasmodium exported protein (hyp4), unknown function exported protein family 3
- PF3D7_0701500: Plasmodium exported protein (hyp4), unknown function exported protein family 3
- PF3D7_1039800: Plasmodium exported protein (hyp4), unknown function exported protein family 3
- PF3D7_1101600: exported protein family 3 Plasmodium exported protein (hyp4), unknown function
- PF3D7_0101100: exported protein family 4 Plasmodium exported protein (hyp5), unknown function
- PF3D7_0324300: Plasmodium exported protein (hyp5), unknown function exported protein family 4
- PF3D7_0601000: exported protein family 4 Plasmodium exported protein (hyp5), unknown function
- PF3D7_0631600: Plasmodium exported protein (hyp5), unknown function exported protein family 4
- PF3D7_1039900: Plasmodium exported protein (hyp5), unknown function exported protein family 4
- PF3D7_1101500: Plasmodium exported protein (hyp5), unknown function exported protein family 4
- PF3D7_0936600: Plasmodium exported protein (PHISTc), unknown function gametocyte exported protein 5
- PF3D7_0935600: gametocytogenesis-implicated protein
- PF3D7_1035300: glutamate-rich protein GLURP
- PF3D7_0113000: glutamic acid-rich protein
- PF3D7_1016300: glycophorin binding protein
- PF3D7_1301200: glycophorin binding protein
- PF3D7_1401000: GBPH protein
- PF3D7_0831800: histidine-rich protein II
- PF3D7_1372200: histidine-rich protein III
- PF3D7_0934000: histidine--tRNA ligase, putative
- PF3D7_1036400: liver stage antigen 1
- PF3D7_1147800: membrane associated erythrocyte binding-like protein
- PF3D7_1370300
- PF3D7_1353200: membrane associated histidine-rich protein 2
- PF3D7_1035600: merozoite surface protein
- PF3D7_1036000: merozoite surface protein 11
- PF3D7_0206800: merozoite surface protein 2
- PF3D7_1035400: merozoite surface protein 3
- PF3D7_1035500: merozoite surface protein 6
- PF3D7_1334500: MSP7-like protein
- PF3D7_1334700: MSP7-like protein
- PF3D7_0501200
- PF3D7_0101300
- PF3D7_0114100: Pfmc-2TM Maurer's cleft two transmembrane protein
- PF3D7_0222100
- PF3D7_0324100: Pfmc-2TM Maurer's cleft two transmembrane protein
- PF3D7_0601200: Pfmc-2TM Maurer's cleft two transmembrane protein
- PF3D7_0631400: Pfmc-2TM Maurer's cleft two transmembrane protein
- PF3D7_0700800: Pfmc-2TM Maurer's cleft two transmembrane protein
- PF3D7_0701600: Pfmc-2TM Maurer's cleft two transmembrane protein
- PF3D7_0713100: Pfmc-2TM Maurer's cleft two transmembrane protein
- PF3D7_1039700: Pfmc-2TM Maurer's cleft two transmembrane protein
- PF3D7_1100800: Pfmc-2TM Maurer's cleft two transmembrane protein
- PF3D7_1101700: Pfmc-2TM Maurer's cleft two transmembrane protein
- PF3D7_0113300
- PF3D7_0301600: Plasmodium exported protein (hyp1), unknown function gametocyte exported protein 21
- PF3D7_0114500: Plasmodium exported protein (hyp10), unknown function
- PF3D7_0201400: Plasmodium exported protein (hyp10), unknown function
- PF3D7_0702000: Plasmodium exported protein (hyp12), unknown function
- PF3D7_1001000: chondroitin sulfate a ligand; plasmodium exported protein (hyp12)
- PF3D7_1301400
- PF3D7_0301100
- PF3D7_1478100
- PF3D7_0221200: Plasmodium exported protein (hyp15), unknown function
- PF3D7_0425200: Plasmodium exported protein (hyp15), unknown function
- PF3D7_1477200: Plasmodium exported protein (hyp15), unknown function
- PF3D7_0220500: Plasmodium exported protein (hyp2), unknown function
- PF3D7_0901700: Plasmodium exported protein (hyp5), unknown function
- PF3D7_0425100: Plasmodium exported protein (hyp6), unknown function
- PF3D7_1477100: Plasmodium exported protein (hyp6), unknown function
- PF3D7_0114800: Plasmodium exported protein (hyp7), unknown function
- PF3D7_0800800: Plasmodium exported protein (hyp7), unknown function
- PF3D7_0113900: Plasmodium exported protein (hyp8)
- PF3D7_1301700: cx3cl1-binding protein 2, gametocyte exported protein 7, GEXP7
- PF3D7_0201500: Plasmodium exported protein (hyp9), unknown function
- PF3D7_0220600: Plasmodium exported protein (hyp9), unknown function
- PF3D7_0220700: Plasmodium exported protein (hyp9), unknown function
- PF3D7_0731700: Plasmodium exported protein (hyp9), unknown function
- PF3D7_0830700: Plasmodium exported protein (hyp9), unknown function
- PF3D7_0831500: Plasmodium exported protein (PHIST), unknown function
- PF3D7_1372300: Plasmodium exported protein (PHIST), unknown function
- PF3D7_1477300: Plasmodium exported protein (PHIST), unknown function
- PF3D7_1477400: Plasmodium exported protein (PHIST), unknown function
- PF3D7_0115100: Plasmodium exported protein (PHISTa), unknown function
- PF3D7_0402000: Plasmodium exported protein (PHISTa), unknown function
- PF3D7_0424900: Plasmodium exported protein (PHISTa), unknown function
- PF3D7_0425400: Plasmodium exported protein (PHISTa), unknown function
- PF3D7_0800600: Plasmodium exported protein (PHISTa), unknown function
- PF3D7_1001300
- PF3D7_1149700: Plasmodium exported protein (PHISTa), unknown function
- PF3D7_1253100: Plasmodium exported protein (PHISTa), unknown function
- PF3D7_1253800: Plasmodium exported protein (PHISTa), unknown function
